Pathway figure: Pleiotropic roles of cGAS–STING signaling in the tumor microenvironment
Paper: The pleiotropic roles of cGAS–STING signaling in the tumor microenvironment. Jun Li, et al. J Mol Cell Biol. 2022 Apr;14(4):mjac019. PMC9354322, F1
Candidate Homo sapiens genes, from OCR of the figure and alias matching: CGAS, IRF3, IRF9, TYK2, STAT3, JAK1

Caption: The cGAS–STING pathway senses cytoplasmic DNA. DNA-bound cGAS synthesizes cGAMP, which activates the ER-resident STING. Activated STING translocates to the Golgi and activates IRF3 and NF-κB transcription programs to synthesize IFNs, ISGs, and cytokines. IFNs can be recognized by IFNAR to stimulate STAT1/3 signaling. Created with BioRender.com.
